Pathway: carnitine metabolism
Organism: Salmonella choleraesuis (strain SC-B67)

Class: Amine and polyamine metabolism

Member: Crotonobetainyl-CoA reductase, gene caiA (SCH_0067), UniProt Q57TI8, EC 1.3.8.13
  4-(trimethylamino)butanoyl-CoA + oxidized [electron-transfer flavoprotein] + H(+) = crotonobetainyl-CoA + reduced [electron-transfer flavoprotein] [RHEA:51584]
  Cofactors: FAD
  Location: Cytoplasm
  Function: Catalyzes the reduction of crotonobetainyl-CoA to gamma-butyrobetainyl-CoA.
  Evidence for the pathway: by sequence model
Member: L-carnitine CoA-transferase, gene caiB (SCH_0066), UniProt Q57TI9, EC 2.8.3.21
  crotonobetainyl-CoA + (R)-carnitine = crotonobetaine + (R)-carnitinyl-CoA [RHEA:28526]
  4-(trimethylamino)butanoyl-CoA + (R)-carnitine = (R)-carnitinyl-CoA + 4-(trimethylamino)butanoate [RHEA:28418]
  Location: Cytoplasm
  Function: Catalyzes the reversible transfer of the CoA moiety from gamma-butyrobetainyl-CoA to L-carnitine to generate L-carnitinyl-CoA and gamma-butyrobetaine. Is also able to catalyze the reversible transfer of the CoA moiety from gamma-butyrobetainyl-CoA or L-carnitinyl-CoA to crotonobetaine to generate crotonobetainyl-CoA.
  Evidence for the pathway: by sequence model
Member: Crotonobetaine/carnitine--CoA ligase, gene caiC (SCH_0065), UniProt Q57TJ0, EC 6.2.1.48
  4-(trimethylamino)butanoate + ATP + CoA = 4-(trimethylamino)butanoyl-CoA + AMP + diphosphate [RHEA:55960]
  crotonobetaine + ATP + CoA = crotonobetainyl-CoA + AMP + diphosphate [RHEA:30079]
  (R)-carnitine + ATP + CoA = (R)-carnitinyl-CoA + AMP + diphosphate [RHEA:28514]
  Evidence for the pathway: by sequence model
Member: Carnitinyl-CoA dehydratase, gene caiD (SCH_0064), UniProt Q57TJ1, EC 4.2.1.149
  (R)-carnitinyl-CoA = crotonobetainyl-CoA + H2O [RHEA:28338]
  Function: Catalyzes the reversible dehydration of L-carnitinyl-CoA to crotonobetainyl-CoA.
  Evidence for the pathway: by sequence model
Member: Carnitine operon protein CaiE, gene caiE (SCH_0063), UniProt Q57TJ2
  Function: Overproduction of CaiE stimulates the activity of CaiB and CaiD.
  Evidence for the pathway: by sequence model
Member: L-carnitine/gamma-butyrobetaine antiporter, gene caiT (SCH_0068), UniProt Q57TI7
  4-(trimethylamino)butanoate(in) + (R)-carnitine(out) = 4-(trimethylamino)butanoate(out) + (R)-carnitine(in) [RHEA:29427]
  Location: Cell inner membrane; Multi-pass membrane protein
  Evidence for the pathway: by sequence model
